Regulated entity: A1/b1 integrin
Type: complex
Organism: Homo sapiens
Identifier: SIGNOR-C159
Members: ITGB1, ITGA1

Curated causal relations that act on it:
1. ECM (stimulus) up-regulates A1/b1 integrin (complex).
  Evidence (PMID 30889378; Homo sapiens): Upon binding to the extracellular matrix (ECM), the integrins organize the cytoskeleton and activate intracellular signaling, regulating complex cellular behaviors, including survival, proliferation, migration, and various cell fate transitions
2. COL1A1 (Collagen alpha-1(I) chain) up-regulates the activity of A1/b1 integrin (complex) by binding.
  Evidence (PMID 12123670; Homo sapiens, K-562 cell): We have developed a cell-free assay for binding of solubilized beta1 integrins to their physiologically relevant ligands using an electrochemiluminescent detection method Binding was clearly optimal for the presumed physiological ligands, i.e., collagen IV for a1b1, collagen I for a2b1, VCAM-Ig for a4b1, fibronectin (the 120-kDa cell attachment fragment was used) for a5b1, and laminin for a6b1.
3. COL1A2 (Collagen alpha-2(I) chain) up-regulates the activity of A1/b1 integrin (complex) by binding.
  Evidence (PMID 12123670; Homo sapiens, K-562 cell): We have developed a cell-free assay for binding of solubilized beta1 integrins to their physiologically relevant ligands using an electrochemiluminescent detection method Binding was clearly optimal for the presumed physiological ligands, i.e., collagen IV for a1b1, collagen I for a2b1, VCAM-Ig for a4b1, fibronectin (the 120-kDa cell attachment fragment was used) for a5b1, and laminin for a6b1.
4. COL4A1 (Collagen alpha-1(IV) chain) up-regulates the activity of A1/b1 integrin (complex) by binding.
  Evidence (PMID 35267698): Integrins constitute a major group of receptors for extracellular matrix components, including collagens. Among the four types, the signaling mechanism of α1β1 and α2β1 integrins has especially been reported. These integrins bind to both collagen types I and IV; however, their affinities differ: α1β1 has a higher affinity for collagen type IV, while α2β1 preferentially binds to collagen type I [13,23].
5. COL4A2 (Collagen alpha-2(IV) chain) up-regulates the activity of A1/b1 integrin (complex) by binding.
  Evidence (PMID 35267698): Integrins constitute a major group of receptors for extracellular matrix components, including collagens. Among the four types, the signaling mechanism of α1β1 and α2β1 integrins has especially been reported. These integrins bind to both collagen types I and IV; however, their affinities differ: α1β1 has a higher affinity for collagen type IV, while α2β1 preferentially binds to collagen type I [13,23].
6. COL4A3 (Collagen alpha-3(IV) chain) up-regulates the activity of A1/b1 integrin (complex) by binding.
  Evidence (PMID 35267698): Integrins constitute a major group of receptors for extracellular matrix components, including collagens. Among the four types, the signaling mechanism of α1β1 and α2β1 integrins has especially been reported. These integrins bind to both collagen types I and IV; however, their affinities differ: α1β1 has a higher affinity for collagen type IV, while α2β1 preferentially binds to collagen type I [13,23].
7. COL4A4 (Collagen alpha-4(IV) chain) up-regulates the activity of A1/b1 integrin (complex) by binding.
  Evidence (PMID 35267698): Integrins constitute a major group of receptors for extracellular matrix components, including collagens. Among the four types, the signaling mechanism of α1β1 and α2β1 integrins has especially been reported. These integrins bind to both collagen types I and IV; however, their affinities differ: α1β1 has a higher affinity for collagen type IV, while α2β1 preferentially binds to collagen type I [13,23].
8. COL4A5 (Collagen alpha-5(IV) chain) up-regulates the activity of A1/b1 integrin (complex) by binding.
  Evidence (PMID 35267698): Integrins constitute a major group of receptors for extracellular matrix components, including collagens. Among the four types, the signaling mechanism of α1β1 and α2β1 integrins has especially been reported. These integrins bind to both collagen types I and IV; however, their affinities differ: α1β1 has a higher affinity for collagen type IV, while α2β1 preferentially binds to collagen type I [13,23].
9. COL4A6 (Collagen alpha-6(IV) chain) up-regulates the activity of A1/b1 integrin (complex) by binding.
  Evidence (PMID 35267698): Integrins constitute a major group of receptors for extracellular matrix components, including collagens. Among the four types, the signaling mechanism of α1β1 and α2β1 integrins has especially been reported. These integrins bind to both collagen types I and IV; however, their affinities differ: α1β1 has a higher affinity for collagen type IV, while α2β1 preferentially binds to collagen type I [13,23].
10. Kindlin (protein family: FERMT3, FERMT2, FERMT1) up-regulates the activity of A1/b1 integrin (complex) by binding.
  Evidence (PMID 29544897; Homo sapiens): Kindlins bind with β-integrin cytoplasmic tails and execute broad biological functions including directed cell migration, proliferation, differentiation and survival.
11. Laminin-1 (complex: LAMB1, LAMC1, LAMA1) up-regulates the activity of A1/b1 integrin (complex) by binding.
  Evidence (PMID 9361014): Using integrin-specific antibodies, recognition sites for the alpha1beta1 and alpha2beta1 integrins were identified in the short arms of both laminin alpha1- and alpha2-chain isoforms. Comparisons with a beta-alpha chimeric short arm protein possessing beta1-chain domain VI further localized these activities to alpha-chain domain VI.
12. SEMA7A (Semaphorin-7A) up-regulates the activity of A1/b1 integrin (complex) by binding.
  Evidence (PMID 17377534; Mus musculus): Semaphorin 7A initiates T-cell-mediated inflammatory responses through alpha1beta1 integrin.
13. TGFBI (Transforming growth factor-beta-induced protein ig-h3) up-regulates the activity of A1/b1 integrin (complex) by binding.
  Evidence (PMID 26387839): BIGH3 binds molecules of the ECM, including fibronectin, laminin and different collagens ( Hashimoto et al., 1997 ; Hanssen et al., 2003) and serves as a ligand for several integrins BIGH3 has been shown to interact with α3β1, αvβ3, αvβ5, α1β1, α6β4 and α7β1 integrin heterodimers
14. TLN1 (Talin-1) up-regulates the activity of A1/b1 integrin (complex) by binding.
  Evidence (PMID 19118207; Mus musculus, blood platelet): Over the past 10 years, the binding of talin to the cytoplasmic tail of integrin-β subunits has been established to have a key role in integrin activation. Binding of the phosphotyrosinebinding (PTB)-domain-like subdomain of the protein 4.1, ezrin, radixin, moesin (FERM) domain of talin to the conserved WxxxNP(I/L)Y motif of the β-integrin tail permits additional weaker interactions between talin and the membrane-proximal region of the tail that trigger integrin activation, probably through the disruption of inhibitory interactions between α- and β-subunit cytoplasmic tails.
15. DOK1 (Docking protein 1) down-regulates the activity of A1/b1 integrin (complex) by binding.
  Evidence (PMID 19118207; Homo sapiens): Integrins also bind to many PTBdomain-containing proteins (Calderwood et al., 2003) – including Dok1 and integrincytoplasmic-domain-associated protein 1 (ICAP1) – and these can compete with talin for binding to integrin and so can impair activation
16. ITGB1BP1 (Integrin beta-1-binding protein 1) down-regulates the activity of A1/b1 integrin (complex) by binding.
  Evidence (PMID 19118207; Homo sapiens): Integrins also bind to many PTBdomain-containing proteins (Calderwood et al., 2003) – including Dok1 and integrincytoplasmic-domain-associated protein 1 (ICAP1) – and these can compete with talin for binding to integrin and so can impair activation
17. ITGA1 (Integrin alpha-1) is a component of A1/b1 integrin (complex).
  Evidence (PMID 16988024): Integrins are one of the major families of cell adhesion receptors (Humphries, 2000; Hynes, 2002). All integrins are non-covalently-linked, heterodimeric molecules containing an α and a β subunit. Both subunits are type I transmembrane proteins, containing large extracellular domains and mostly short cytoplasmic domains (Springer and Wang, 2004; Arnaout et al., 2005). Mammalian genomes contain 18 α subunit and 8 β subunit genes, and to date 24 different α,β combinations have been identified at the protein level. Although some subunits only appear in a single heterodimer, twelve integrins contain the β1 subunit, and five contain αV.
18. ITGB1 (Integrin beta-1) is a component of A1/b1 integrin (complex).
  Evidence (PMID 16988024): Integrins are one of the major families of cell adhesion receptors (Humphries, 2000; Hynes, 2002). All integrins are non-covalently-linked, heterodimeric molecules containing an α and a β subunit. Both subunits are type I transmembrane proteins, containing large extracellular domains and mostly short cytoplasmic domains (Springer and Wang, 2004; Arnaout et al., 2005). Mammalian genomes contain 18 α subunit and 8 β subunit genes, and to date 24 different α,β combinations have been identified at the protein level. Although some subunits only appear in a single heterodimer, twelve integrins contain the β1 subunit, and five contain αV.